LUZP4 (Homo sapiens): relations recorded in Comparative Toxicogenomics Database
This database curates links between chemicals and genes. Its gene-to-gene pairs are inferred by rule, often only because both genes are linked to the same chemical, so the cited papers may not show a direct effect.

LUZP4 is affected by CGP 52608 [PMID 28238834]; aflatoxin B1 [PMID 20106945]; benzo[a]pyrene [PMID 27901495]; paracetamol [PMID 22230336].
LUZP4 is in a complex with RORA.